PSAP (prosaposin)
Signalling relations curated in SPIKE. Organism: Homo sapiens.

- Interacts with: MAFF (IP) [PMID 16169070, 16713569]; PRKAR2A (IP) [PMID 16713569]; GBA1 (IP) [PMID 16713569]; YWHAZ (IP) [PMID 16713569]; CTSD (IP) [PMID 16713569]; CFTR (Y2H) [PMID 17145710]; TBC1D25 (IP) [PMID 16713569]; SLC11A2 (IP) [PMID 16713569]; COPS6 (IP) [PMID 16169070, 16713569]; ZBED1 (IP) [PMID 16713569]; SMAD2 (IP) [PMID 15231748, 16713569]; SMAD9 (IP) [PMID 15231748, 16713569]; NUP133 (IP) [PMID 16713569]; CD1D (IP) [PMID 16713569]; GHR [PMID 12907755]; CELSR1 (IP) [PMID 16169070, 16713569]